1-O-hexyl-2,3,5-trimethylhydroquinone
Rattus norvegicus, Comparative Toxicogenomics Database, MeSH C081906

1-O-hexyl-2,3,5-trimethylhydroquinone results in increased expression of:
- Cyp1a2 (PMID 10503899)
